fatty-acid peroxidase
Rhea reaction RHEA:23960

Enzyme classification: EC 1.11.1.3, fatty-acid peroxidase
Equation: hexadecanoate + 2 H2O2 + H(+) = pentadecanal + CO2 + 3 H2O
Left side:
- hexadecanoate: CHEBI:7896; formula C16H31O2, charge -1; SMILES CCCCCCCCCCCCCCCC(=O)[O-]
- H(+) [hydron]: CHEBI:15378; formula H, charge 1; SMILES [H+]
- 2 x H2O2 [hydrogen peroxide]: CHEBI:16240; formula H2O2, charge 0; SMILES OO
Right side:
- pentadecanal: CHEBI:17302; formula C15H30O, charge 0; SMILES CCCCCCCCCCCCCCC=O
- CO2 [carbon dioxide]: CHEBI:16526; formula CO2, charge 0; SMILES O=C=O
- 3 x H2O [water]: CHEBI:15377; formula H2O, charge 0; SMILES O
Reaction SMILES (left to right): CCCCCCCCCCCCCCCC(=O)[O-].[H]OO[H].[H]OO[H].[H+]>>[H]C(=O)CCCCCCCCCCCCCC.O=C=O.[H]O[H].[H]O[H].[H]O[H]
Status: approved, chemically balanced.
Gene Ontology function: GO:0047888 fatty acid peroxidase activity
Cross-references: MetaCyc FATTY-ACID-PEROXIDASE-RXN; KEGG R01703

Literature: PMID:14421733
